p73 transcription factor network
Source: NCI Pathway Interaction Database, through Pathway Commons. Organism: Homo sapiens.
These relations were computed from reaction records, so a cited paper may support only one of the underlying steps.

Network:
Each of EP300, SIRT1 changes the state of PML [PMID 10648616, 11804596, 15184504, 16998810]; TP73 [PMID 10648616, 11804596, 15175157, 15184504, 16998810].
FBXO45 changes the state of TP73 [PMID 19581926].
ITCH changes the state of TP73 [PMID 15184504, 15678106, 18701449].
PIN1 changes the state of TP73 [PMID 15175157].
RCHY1 changes the state of TP73 [PMID 20615966].
UBE4B changes the state of TP73 [PMID 16170377].
WWOX changes the state of TP73 [PMID 15070730].
ABL1 controls phosphorylation of TP73 [PMID 10391249, 10391250, 10391251, 20057499, 25893286].
Each of CCNA2, CCNE1, CCNE2 controls phosphorylation of TP73 [PMID 12676926, 12920125].
Each of CDK1, CDK2 controls phosphorylation of TP73 [PMID 12676926, 12920125, 15985436, 22002055, 36721000].
CHEK1 controls phosphorylation of TP73 [PMID 14585975].
Each of EP300, SIRT1 controls phosphorylation of TP73 [PMID 10648616, 11804596, 15175157, 16998810].
Each of MAPK11, MAPK14 controls phosphorylation of TP73 [PMID 11840343, 15184504].
PLK1 controls phosphorylation of TP73 [PMID 18174154, 18418051, 25379016].
PLK3 controls phosphorylation of TP73 [PMID 19490146].
Each of EP300, SIRT1 controls transport of TP73 [PMID 10648616, 11804596, 15184504, 16998810].
WWOX controls transport of TP73 [PMID 15070730].
Each of EP300, YAP1 controls expression of PML [PMID 19111660].
MYC controls expression of CDKN1A [PMID 7664346, 8242752, 8343963, 8988173, 10435630, 10920185 and 28 more].
RELA controls expression of BAX [PMID 18034190].
TP73 controls expression of ADA [PMID 14647469]; AEN [PMID 20429933]; AFP, FOXO3, JAK1, PEA15, TUBA1A [PMID 20564353]; BAK1 [PMID 21233848]; BAX [PMID 7834749, 11684014, 14729977, 18034190, 18223689, 20100536 and 3 more]; BBC3 [PMID 11463392, 11572983, 14634023, 14684737, 14729977, 18579560 and 11 more]; BCL2L11 [PMID 20010785, 20921405]; BRCA2, RAD51 [PMID 19816568]; CASP2 [PMID 18611950]; CCNB1 [PMID 15737644]; CDK6, DCP1B, DEDD, IL1RAP, NDUFS2, NEDD4L, RNF43, SERPINE1 [PMID 21459846]; CDKN1A [PMID 10435630, 11804596, 11844794, 12213815, 20100536, 21459846 and 1 more]; CLCA2 [PMID 15982302]; FASN [PMID 16582625]; FAS [PMID 19615968, 21214929, 21459846, 23365256]; FLOT2 [PMID 18296650]; GATA1 [PMID 19509292]; GDF15, SFN [PMID 12213815, 21459846]; GRAMD4 [PMID 21127500]; HAGH [PMID 16831876]; HEY2 [PMID 21074438]; HSF1 [PMID 15081420]; IL4R [PMID 14678968]; JAG2, S100A2, SERPINA1 [PMID 12213815]; MDM2 [PMID 10435630, 21459846]; NSG1 [PMID 20878061]; NTRK1 [PMID 17353261]; PLPP1 [PMID 17169329]; PML [PMID 19111660]; TP53AIP1 [PMID 11804596].
TP73 controls expression of TP53I3 [PMID 11684014, 11919562, 12213815, 14729977, 15175157]; TP63 [PMID 16931914].
Found in complexes with one another: KAT5, MDM2, TP73.
Found in complexes with one another: BIN1, TP73.
Found in complexes with one another: BUB3, TP73.
Found in complexes with one another: MYC, TP73.
Found in complexes with one another: PFDN5, TP73.
Found in complexes with one another: PML, TP73.
Found in complexes with one another: PRKACB, TP73.
Found in complexes with one another: RACK1, TP73.
Found in complexes with one another: TP73, WT1.
Found in complexes with one another: CCNA2, CDK1 [PMID 8423786, 12006500, 14681455, 16009130].
Found in complexes with one another: CCNE1, CDK1.
Found in complexes with one another: CCNE2, CDK1.
Found in complexes with one another: CCNA2, CDK2 [PMID 8475101, 12006500, 14681455, 16009130].
Found in complexes with one another: CCNE1, CDK2 [PMID 8560263, 14681455, 15838514, 17409098].
Found in complexes with one another: CCNE2, CDK2 [PMID 14681455, 15838514].
Found in complexes with one another: BUB1, BUB3 [PMID 15525512].
Found in complexes with one another: PML, YAP1.
Found in complexes with one another: RACK1, RB1.

Genes (79): ABL1, ADA, AEN, AFP, BAK1, BAX, BBC3, BCL2L11, BIN1, BRCA2, BUB1, BUB3, CASP2, CCNA2, CCNB1, CCNE1, CCNE2, CDK1, CDK2, CDK6, CDKN1A, CHEK1, CLCA2, DCP1B, DEDD, EP300, FAS, FASN, FBXO45, FLOT2, FOXO3, GATA1, GDF15, GRAMD4, HAGH, HEY2, HSF1, IL1RAP, IL4R, ITCH, JAG2, JAK1, KAT5, MAPK11, MAPK14, MDM2, MYC, NDUFS2, NEDD4L, NSG1, NTRK1, PEA15, PFDN5, PIN1, PLK1, PLK3, PLPP1, PML, PRKACB, RACK1, RAD51, RB1, RCHY1, RELA, RNF43, S100A2, SERPINA1, SERPINE1, SFN, SIRT1, TP53AIP1, TP53I3, TP63, TP73, TUBA1A, UBE4B, WT1, WWOX, YAP1